Pathway: menaquinone biosynthesis
Organism: Chlorobium chlorochromatii (strain CaD3)

Class: Quinol/quinone metabolism

Member: 2-succinyl-5-enolpyruvyl-6-hydroxy-3-cyclohexene-1-carboxylate synthase, gene menD (Cag_1700), UniProt Q3APX4, EC 2.2.1.9
  isochorismate + 2-oxoglutarate + H(+) = 5-enolpyruvoyl-6-hydroxy-2-succinyl-cyclohex-3-ene-1-carboxylate + CO2 [RHEA:25593]
  Cofactors: Mg(2+), Mn(2+), thiamine diphosphate
  Evidence for the pathway: by sequence model
